Automatic matches of the figure's words to Homo sapiens gene names (unchecked): SGK1, NDRG1, VEGFA, BMP7

Caption: Positive effects of SGK1 in embryogenesis. SGK1 promotes cell survial and early vasculogenesis to participate in the embryonic development. The red arrows with flat heads denote inhibitory modification. EC epithelial cell; DSC decidual stromal cell; TH2 type 2 helper T cell; TORC2 target of rapamycin complex 2; SGK1 serum and glucocorticoid regulated kinase 1; NDRG1 N-myc downstream-regulated gene 1; NF-κB nuclear factor kappa-light-chain-enchaner of activated B cell; VEGF-A vascular endothelial growth factor A; NOTCH Notch signaling pathway; PI3K phosphatidylinositide 3-kinases; BMP7 bone morphogenetic protein 7; DISC death-insucing signaling complex; P phosphate
Paper: The role of serum-glucocorticoid regulated kinase 1 in reproductive viability: implications from prenatal programming and senescence. Qiying Zhang, et al. Mol Biol Rep. 2024 Mar 1;51(1). PMC10907440, F2
Pathway figure: Positive effects of SGK1 in embryogenesis
